E2F2 (E2F transcription factor 2)
Homo sapiens, TRRUST v2

Content: regulatory links found by sentence-based text mining and checked by hand

Targets, direction not stated (2):
- CUX1 (cut like homeobox 1): PMID 18347061
- MAP3K5 (mitogen-activated protein kinase kinase kinase 5): PMID 16512785
